Reaction: phthalate(2-) (CHEBI:17563) + NADH(2-) (CHEBI:57945) + hydron (CHEBI:15378) + dioxygen (CHEBI:15379) => cis-4,5-dihydroxycyclohexa-2,6-diene-1,2-dicarboxylate(2-) (CHEBI:58237) + NAD(1-) (CHEBI:57540)

Catalytic residues:
- Asp178: unknown

Mechanism proposal 1 (rating 1 of 3): Phthalate dioxygenase reductase (PDR) is responsible for transferring electrons from NADH to the Rieske centre of phthalate dioxygenase (PDO) via FMN and a Rieske centre in the PDR protein. The PDO Rieske centre then supplies electrons to the mononuclear centre for the oxygenation of substrate. To date, there is very little information on this enzyme system and the exact mechanism of the reaction. There is no crystal structure available for the PDO portion of the system.
Step 1. 
References: (PMID:8027025); (PMID:1280857); (PMID:16922496); (PMID:16866348); (PMID:15461452); (PMID:15835907)

The enzyme is phthalate dioxygenase system (EC 1.14.12.7), M-CSA entry 930. Reference protein: ophA1 (P33164) of Burkholderia cepacia (Pseudomonas cepacia); Q9ZFQ5.
The phthalate dioxygenase system consists of two proteins: phthalate dioxygenase reductase (PDR) and phthalate dioxygenase (PDO). PDR is a flavoprotein pyridine nucleotide cytochrome reductase (FPNCR). These proteins catalyse the interchange of reducing equivalents between one-electron carriers and the two-electron-carrying nicotinamide dinucleotides. PDR is a fusion protein that has FPNCR and [2Fe-2S] ferredoxin domains, found in flavobacteria, that participate in oxidative metabolism of a variety of substrates. The direction of electron flow is from flavin to the [2Fe-2S] centre. By contrast with most FPNCRs, PDR binds FMN instead of FAD. PDO is a non-hemer iron dependent dioxygenase. The electrons are transferred from PDR to PDO, which then performs the dioxygenase reaction.
